Relations of Homo sapiens LINC00160 in Comparative Toxicogenomics Database, through Pathway Commons

LINC00160 is affected by 17beta-estradiol [PMID 31614463]; benzo[a]pyrene [PMID 27901495, 30157460].